MNXR123863: reaction in the MetaNetX namespace

Reaction: a reduced two electron carrier (MNXM36) + indole-3-carbaldehyde (MNXM7444) = indole-3-methanol (MNXM5182) + Acceptor (MNXM8975)
Not balanced or not checked.
Compounds:
- a reduced two electron carrier (MNXM36; metacycM:Donor-H2), H4*, charge 0, SMILES [H][*]([H])([H])[H]
- indole-3-carbaldehyde (MNXM7444; chebi:28238), C9H7NO, charge 0, SMILES O=CC1=CNC2=C1C=CC=C2
- indole-3-methanol (MNXM5182; chebi:24814), C9H9NO, charge 0, SMILES OCC1=CNC2=C1C=CC=C2
- Acceptor (MNXM8975; keggC:C00028)
EC numbers: 1.1

The same reaction in each source database:
- MetaCyc RXNQT-4355: indole-3-carbinol + an oxidized electron carrier => indole-3-carbaldehyde + a reduced two electron carrier
- ModelSEED rxn46043: Acceptor + indole-3-carbinol = Indole-3-carbaldehyde + Donor-H2
